Pathway: menaquinone biosynthesis
Organism: Escherichia coli (strain UTI89 / UPEC)

Class: Quinol/quinone metabolism

Member: o-succinylbenzoate synthase, gene menC (UTI89_C2544), UniProt Q1R9F3, EC 4.2.1.113
  (1R,6R)-6-hydroxy-2-succinyl-cyclohexa-2,4-diene-1-carboxylate = 2-succinylbenzoate + H2O [RHEA:10196]
  Cofactors: a divalent metal cation
  Function: Converts 2-succinyl-6-hydroxy-2,4-cyclohexadiene-1-carboxylate (SHCHC) to 2-succinylbenzoate (OSB).
  Evidence for the pathway: by sequence model
Member: 2-succinyl-5-enolpyruvyl-6-hydroxy-3-cyclohexene-1-carboxylate synthase, gene menD (UTI89_C2548), UniProt Q1R9E9, EC 2.2.1.9
  isochorismate + 2-oxoglutarate + H(+) = 5-enolpyruvoyl-6-hydroxy-2-succinyl-cyclohex-3-ene-1-carboxylate + CO2 [RHEA:25593]
  Cofactors: Mg(2+), Mn(2+), thiamine diphosphate
  Function: Catalyzes the thiamine diphosphate-dependent decarboxylation of 2-oxoglutarate and the subsequent addition of the resulting succinic semialdehyde-thiamine pyrophosphate anion to isochorismate to yield 2-succinyl-5-enolpyruvyl-6-hydroxy-3-cyclohexene-1-carboxylate (SEPHCHC).
  Evidence for the pathway: by sequence model
Member: 2-succinyl-6-hydroxy-2,4-cyclohexadiene-1-carboxylate synthase, gene menH (UTI89_C2547), UniProt Q1R9F0, EC 4.2.99.20
  5-enolpyruvoyl-6-hydroxy-2-succinyl-cyclohex-3-ene-1-carboxylate = (1R,6R)-6-hydroxy-2-succinyl-cyclohexa-2,4-diene-1-carboxylate + pyruvate [RHEA:25597]
  Evidence for the pathway: by sequence model

Sub-pathway: menaquinol from 1,4-dihydroxy-2-naphthoate
Step 2 of 2: Ubiquinone/menaquinone biosynthesis C-methyltransferase UbiE, gene ubiE (UTI89_C4420), UniProt Q1R477, EC 2.1.1.163, 2.1.1.201
  a 2-demethylmenaquinol + S-adenosyl-L-methionine = a menaquinol + S-adenosyl-L-homocysteine + H(+) [RHEA:42640]
  a 2-methoxy-6-(all-trans-polyprenyl)benzene-1,4-diol + S-adenosyl-L-methionine = a 5-methoxy-2-methyl-3-(all-trans-polyprenyl)benzene-1,4-diol + S-adenosyl-L-homocysteine + H(+) [RHEA:28286]
  Function: Methyltransferase required for the conversion of demethylmenaquinol (DMKH2) to menaquinol (MKH2) and the conversion of 2-polyprenyl-6-methoxy-1,4-benzoquinol (DDMQH2) to 2-polyprenyl-3-methyl-6-methoxy-1,4-benzoquinol (DMQH2).
  Evidence for the pathway: by sequence model
